Organism: Homo sapiens

Subunits
Catenin beta-1 (CTNNB1, UniProt P35222). Involved in signal transduction through the Wnt pathway. Nuclear beta-catenin it involved in transcriptional regulation by association with transcription factors of the TCF/LEF family
Histone acetyltransferase p300 (EP300, UniProt Q09472), EC 2.3.1.48. Functions as histone acetyltransferase and regulates transcription via chromatin remodeling. Acetylates all four core histones in nucleosomes. Histone acetylation gives an epigenetic tag for transcriptional activation. Mediates cAMP-gene regulation by binding specifically to phosphorylated CREB protein. Also functions as acetyltransferase for nonhistone targets. Acetylates 'Lys-131' of ALX1 and acts as its coactivator in the presence of CREBBP. Acetylates SIRT2 and is proposed to indirectly increase the transcriptional activity of TP53 through acetylation and subsequent attenuation of SIRT2 deacetylase function. Acetylates HDAC1 leading to its inactivation and modulation of transcription. Acts as a TFAP2A-mediated transcriptional coactivator in presence of CITED2. Plays a role as a coactivator of NEUROD1-dependent transcription of the secretin and p21 genes and controls terminal differentiation of cells in the intestinal epithelium. Promotes cardiac myocyte enlargement. Can also mediate transcriptional repression. Binds to and may be involved in the transforming capacity of the adenovirus E1A protein. In case of HIV-1 infection, it is recruited by the viral protein Tat. Regulates Tat's transactivating activity and may help inducing chromatin remodeling of proviral genes. Acetylates FOXO1 and enhances its transcriptional activity.
Transcription factor 4 (TCF4, UniProt P15884). Transcription factor that binds to the immunoglobulin enchancer Mu-E5/KE5-motif. Involved in the initiation of neuronal differentiation. Activates transcription by binding to the E box (5'-CANNTG-3'). Binds to the E-box present in the somatostatin receptor 2 initiator element (SSTR2-INR) to activate transcription (By similarity). Preferentially binds to either 5'-ACANNTGT-3' or 5'-CCANNTGG-3'.

Enzyme or complex: TCF4-CTNNB1-EP300 complex